Reaction: ATP + D-Alanine + alpha-O-GlcNAcylated WTA <=> AMP + Diphosphate + G13175
KEGG reaction R12871

Equation
ATP + D-Alanine + alpha-O-GlcNAcylated WTA <=> AMP + Diphosphate + G13175

Compounds
  ATP (C00002, C10H16N5O13P3)
  Diphosphate (C00013, H4P2O7)
  AMP (C00020, C10H14N5O7P)
  D-Alanine (C00133, C3H7NO2)

Pathways
  Teichoic acid biosynthesis (map00552)

Enzymes
  D-alanine---poly(phosphoribitol) ligase (EC 6.1.1.13)

Orthologs
  D-alanine--poly(phosphoribitol) ligase subunit 1 (dltA, K03367)
  membrane protein involved in D-alanine export (dltB, K03739)
  D-alanine transfer protein (dltD, K03740)
  D-alanine--poly(phosphoribitol) ligase subunit 2 (dltC, K14188)
